Text mining of the figure suggests these Homo sapiens genes: NR4A1, HES1, RUNX2

Caption: Mechanisms by which NR4A1 regulates osteoporosis and adipogenesis via the Notch signaling pathway. The reduction in NR4A1 expression led to a decrease in CSL-MAML-dependent Notch1 signaling, consequently triggering the upregulation of the RUNX2 gene, either via direct or indirect pathways involving HES1. This cascade promotes osteoblastogenesis. Moreover, the reduction of HES1 may further inhibit adipogenesis. NR4A1, nuclear receptor subfamily 4 group A member 1; RUNX2, Runt-related transcription factor 2; HES1, Hes family bHLH transcription factor 1
Paper: Orphan nuclear receptor NR4A1 regulates both osteoblastogenesis and adipogenesis in human mesenchymal stem cells. Yilan Jin, et al. Mol Med Rep. 2025 Jan;31(1). PMC11544528, F5
Pathway figure: Mechanisms by which NR4A1 regulates osteoporosis and adipogenesis via the Notch signaling pathway
